Proteomic landscape of Alzheimer’s Disease: novel insights into pathogenesis and biomarker discovery
Proteomic landscape of Alzheimer’s Disease: novel insights into pathogenesis and biomarker discovery. Bing Bai, et al. Mol Neurodegener. 2021;16:55. PMC8359598, F5

The equilibrium model of deleterious and protective factors during AD disease progression. Among the biological processes and cellular pathways activated at the asymptomatic stage of AD, some may exert protective roles. However, with exacerbation of the harmful insults during disease progression, the protective effect is exhausted. The resulting imbalance leads to neuronal degeneration and the onset of clinical symptoms. The pathway information is extracted from current AD proteomic studies [, , , ]
